MNXR192825: reaction in the MetaNetX namespace

Reaction: an [RNA]-3'-ribonucleoside-3'-(5'-diphosphoguanosine) + an [RNA ligase]-L-histidine = an [RNA ligase]-Ntau-(5'-guanosyl-phosphono)-L-histidine + H(+) + an [RNA]-3'-ribonucleoside-3'-phosphate
Mass and charge balanced.
Compounds:
- an [RNA]-3'-ribonucleoside-3'-(5'-diphosphoguanosine) (MNXM162926; metacycM:RNA-with-3-prime-pp-5-prime-G-cap), C15H19N5O17P3*2, charge -3, SMILES [*]OP(=O)([O-])OC[C@H]1O[C@@H]([*])[C@H](O)[C@@H]1OP(=O)([O-])OP(=O)([O-])OC[C@H]1O[C@@H](N2C=NC3=C2N=C(N)NC3=O)[C@H](O)[C@@H]1O
- an [RNA ligase]-L-histidine (MNXM163735; metacycM:RNA-Ligase-L-histidine), C6H7N3O*2, charge 0, SMILES [*]N[C@@H](CC1=CNC=N1)C([*])=O
- an [RNA ligase]-Ntau-(5'-guanosyl-phosphono)-L-histidine (MNXM163711; metacycM:RNA-Ligase-L-histidine-guanylate), C16H18N8O8P*2, charge -1, SMILES [*]N[C@@H](CC1=CN(P(=O)([O-])OC[C@H]2O[C@@H](N3C=NC4=C3N=C(N)NC4=O)[C@H](O)[C@@H]2O)C=N1)C([*])=O
- H(+) (MNXM1; mnx:PROTON), H, charge 1, SMILES [H+]
- an [RNA]-3'-ribonucleoside-3'-phosphate (MNXM728800; metacycM:3-Prime-Phosphate-Terminated-RNAs), C5H7O10P2*2, charge -3, SMILES [*]OP(=O)([O-])OC[C@H]1O[C@@H]([*])[C@H](O)[C@@H]1OP(=O)([O-])[O-]

The same reaction in each source database:
- MetaCyc RXN-17936: an [RNA ligase]-Ntau-(5'-guanosyl-phosphono)-L-histidine + an [RNA]-3'-ribonucleoside-3'-phosphate + H+ => an [RNA]-3'-ribonucleoside-3'-(5'-diphosphoguanosine) + an [RNA ligase]-L-histidine
